Olfr1309 (MGI:MGI:3031143)
Organism: Mus musculus
Type: Gene Ontology causal activity model

Annotated activities:
- Or4f15 acts causally upstream of or within sensory perception of smell [sequence alignment: PMID 14611657]
- Or4f15 acts causally upstream of or within G protein-coupled receptor signaling pathway [sequence alignment: PMID 14611657]
- Or4f15 has olfactory receptor activity [sequence alignment: PMID 14611657]
Other statements:
- Or4f15 (located in membrane) [sequence alignment: PMID 14611657]